Pathway figure: Evasion of innate immunity by HCV viral proteins
Paper: Emerging roles of interferon-stimulated genes in the innate immune response to hepatitis C virus infection. Mun-Teng Wong, et al. Cell Mol Immunol. 2016 Jan;13(1):11-35. PMC4712384, F4
Automatic matches of the figure's words to Homo sapiens gene names (unchecked): TYK2, TLR3, STAT1, STAT2, SOCS3, MAVS, MYD88, TBK1, IRF3, EIF2A, TRAF3

Caption: Evasion of innate immunity by HCV viral proteins. HCV NS3/4A protease cleaves the TRIF and MAVS adapters, thereby crippling innate immune antigen recognition and type I IFN induction signaling. NS5A interacts with MyD88 to inhibit TLR signaling. NS5A inhibits PKR activation via its ISDR, resulting in IFN resistance. The HCV IRES can bind to the dsRNA-binding domain of PKR and can increase PKR autophosphorylation and activation, thereby enhancing viral protein translation. Furthermore, HCV-mediated phosphorylation and activation of PKR inhibits its downstream target eIF2α and attenuates the expression of ISGs, promoting viral replication. The E2 protein antagonizes the PKR-dependent activation of host eIF2α, resuming translation. NS4B interacts with STING/MITA to inhibit downstream IRF3 signaling. Moreover, core induces the expression of SOCS3 and attenuates the STAT1 phosphorylation pathway. Expression of HCV induces the expression of PP2A, which inhibits PRMT1 enzymatic activity. Inhibition of PRMT1 activity decreases methylation of STAT1, which favors binding to PIAS1, resulting in the disruption of STAT1 signaling, impairment of ISG production, and HCV evasion of innate immunity. Additionally, decreased PRMT1 activity enhances NS3 helicase activity, which in turn promotes virus replication. eIF2α, eukaryotic initiation factor 2α HCV, hepatitis C virus; IFN, interferon; IRF, IFN regulatory factor; ISG, IFN-stimulated gene; MAVS, mitochondria antiviral signaling protein; MITA, mediator of IRF3 activation; MyD88, myeloid differentiation pro-inflammatory response 88; NS, non-structural protein; PIAS1, protein inhibitor of activated STAT1; PKR, dsRNA-dependent protein kinase R; PRMT1, protein arginine methyltransferase 1; SOCS3, suppressor of cytokine signaling 3; STAT, signal transducer and activator of transcription; STING, stimulator of interferon gene; TLR, Toll-like receptor; TRIF, TIR domain-containing adaptor inducing IFN-β.
